MNXR177200: RXN-8363.c

Reaction: 1-18:1-2-16:0-digalactosyldiacylglycerol (MNXM13871) = 1-18:2-2-16:0-digalactosyldiacylglycerol (MNXM9562)
Not balanced or not checked.
Compounds:
- 1-18:1-2-16:0-digalactosyldiacylglycerol (MNXM13871; metacycM:CPD-8160), C49H90O15, charge 0, SMILES CCCCCCCC/C=C\CCCCCCCC(=O)OC[C@H](CO[C@@H]1O[C@H](CO[C@@H]2O[C@H](CO)[C@H](O)[C@H](O)[C@H]2O)[C@H](O)[C@H](O)[C@H]1O)OC(=O)CCCCCCCCCCCCCCC
- 1-18:2-2-16:0-digalactosyldiacylglycerol (MNXM9562; metacycM:CPD-8161), C49H88O15, charge 0, SMILES CCCCC/C=C\C/C=C\CCCCCCCC(=O)OC[C@H](CO[C@@H]1O[C@H](CO[C@@H]2O[C@H](CO)[C@H](O)[C@H](O)[C@H]2O)[C@H](O)[C@H](O)[C@H]1O)OC(=O)CCCCCCCCCCCCCCC
EC numbers: 1.14.99.-

The same reaction in each source database:
- ModelSEED rxn24859 (RXN-8363.c): 1-18:1-2-16:0-digalactosyldiacylglycerol = 2 H+ + 1-18:2-2-16:0-digalactosyldiacylglycerol
- ModelSEED rxn24860 (RXN-8363.d): 1-18:1-2-16:0-digalactosyldiacylglycerol = 2 H+ + 1-18:2-2-16:0-digalactosyldiacylglycerol
